3-Oxo-OPC6-CoA (cpd15050) in ModelSEED biochemistry

formula C37H54N7O19P3S, charge -4, mass 1026.0; SMILES CC/C=C\C[C@@H]1C(=O)CC[C@@H]1CCCC(=O)CC(=O)SCCNC(=O)CCNC(=O)[C@H](O)C(C)(C)COP(=O)([O-])OP(=O)([O-])OC[C@H]1O[C@@H](n2cnc3c(N)ncnc32)[C@H](O)[C@@H]1OP(=O)([O-])[O-]; InChIKey ADGIRVMSHGGGHU-AZVXSVFWSA-J

KEGG C16334

Formed in:
- NAD + 3-Hydroxy-OPC6-CoA <=> NADH + H+ + 3-Oxo-OPC6-CoA (rxn07684, EC 1.1.1.211, 1.1.1.35)
- Acetyl-CoA + OPC4-CoA <=> CoA + 3-Oxo-OPC6-CoA (rxn07685, EC 2.3.1.16)